Organism: Homo sapiens

Regulation collected from pathway and interaction resources:
1. HNF1B (Hepatocyte nuclear factor 1-beta) acts on [this gene product] [SPIKE; PMID 17476336]

Intercellular roles and location: cell surface, intracellular, plasma membrane, plasma membrane transmembrane, transmembrane, transmembrane predicted

Target: CLTRN
Identifier: Q9HBJ8
Protein name: Collectrin